Caption: Proposed model for plasma long‐chain acylcarnitine contributions to the heart failure phenotype. Long‐chain acylcarnitines accumulate in tissues and plasma in states of inefficient ß‐oxidation. Such accumulation causes electrophysiological disturbances, cell stress, and release of circulating inflammatory mediators., , , , , These may, in turn, activate the cyclic guanosine monophosphate/protein kinase G pathway, previously implicated in the genesis of ventricular fibrosis and hypertrophy as well as vascular stiffness and impaired vasodilation., Through these mechanisms, long‐chain acylcarnitines may contribute to the heart failure phenotype. Ca++ indicates calcium; CMC, cardiomyocyte; COX, cyclooxygenase; IL, interleukin; IRS, insulin receptor substrate; K, potassium; MAPK, mitogen‐associated protein kinase; TCA, tricarboxylic acid.
Paper: Metabolomic Profiling Identifies Novel Circulating Biomarkers of Mitochondrial Dysfunction Differentially Elevated in Heart Failure With Preserved Versus Reduced Ejection Fraction: Evidence for Shared Metabolic Impairments in Clinical Heart Failure. Wynn G. Hunter, et al. J Am Heart Assoc. 2016 Aug;5(8):e003190. PMC5015273, F1
Pathway figure: Proposed model for plasma long‐chain acylcarnitine contributions to the heart failure phenotype
